Complex: ZNT4-ZNT10 proton-coupled zinc antiporter complex
Organism: Homo sapiens
Complex Portal accession: CPX-8465
Also called: SLC30A4-SLC30A10 zinc transporter complex
Assembly: Heterodimer

Proton-coupled zinc ion antiporter which is expressed in the endosome and lysosome where it imports Zn2+ into the lumen of these organelles.

Properties: Forms a dimeric structure with four Zn2+ binding sites within each subunit. The transmembrane domain of each subunit undergoes a large structural rearrangement during the transport cycle. When in the inward-facing state, the higher cytosolic pH environment allows for high-affinity Zn2+ binding at the primary Zn2+ binding site. On moving to the outward-facing state, the primary Zn2+ binding site becomes exposed to the low pH environment of the insulin secretory granule and the subsequent protonation of site, most probably on two histidine residues, effectively reduce the Zn2+ affinity and promotes its release.

Gene Ontology: transmembrane transporter complex (GO:1902495); lysosomal membrane (GO:0005765); antiporter activity (GO:0015297); zinc ion transmembrane transporter activity (GO:0005385); zinc ion binding (GO:0008270)

Components:
1. SLC30A4 (Probable proton-coupled zinc antiporter SLC30A4, UniProt O14863), 1 copy
2. SLC30A10 (Calcium/manganese antiporter SLC30A10, UniProt Q6XR72), 1 copy

Ligands: Zinc2+ (CHEBI:29105)
Rhea reactions: RHEA:72627
Evidence: physical interaction evidence used in manual assertion (ECO:0000353); intact:EBI-13945061
References: PMID 33485965, PMID 26728129, PMID 25808614